LAMA4 (Homo sapiens): relations recorded in Comparative Toxicogenomics Database
Pathway Commons computed the links between genes from records about chemicals. Many just mean that two genes share a chemical or a treatment in the cited papers.

LAMA4 has its expression controlled by MMP14 [PMID 18055817]; NOG [PMID 27188386]; PPARA [PMID 19710929]; TGFB1 [PMID 30165855]; TIMP2 [PMID 18055817].
LAMA4 is affected by (+)-catechin [PMID 24763279]; 17beta-estradiol [PMID 14699072, 20660070, 30165855]; 2,3,7,8-tetrachlorodibenzodioxine [PMID 28681081]; 2,4,6-tribromophenol [PMID 31675489]; 2,4-dibromophenyl 2,4,6-tribromophenyl ether [PMID 31675489]; 3,3',5,5'-tetrabromobisphenol A [PMID 31675489]; 4,4'-sulfonyldiphenol [PMID 34186270]; BKM120 [PMID 36139627]; Bisphenol B [PMID 34186270]; CGP 52608 [PMID 28238834]; N-methyl-4-phenylpyridinium [PMID 24806433]; Rosiglitazone [PMID 25572481]; S-(1,2-dichlorovinyl)-L-cysteine [PMID 35811015]; Zinc deficiency [PMID 18356318]; aflatoxin B1 [PMID 30157460, 32234424]; all-trans-retinoic acid [PMID 21934132]; atrazine [PMID 18585445]; belinostat [PMID 26272509, 27188386]; benzo[a]pyrene [PMID 21964900, 27901495, 32234424]; benzo[a]pyrene diol epoxide I [PMID 20382639]; bisphenol A [PMID 25181051, 29275510, 30951980, 31601247, 31675489, 32622090 and 1 more]; bisphenol F [PMID 34186270]; cobalt dichloride [PMID 19320972, 22079246]; crocidolite asbestos [PMID 23634900]; cyclosporin A [PMID 27989131].
LAMA4 is affected by decabromodiphenyl ether [PMID 31675489]; dorsomorphin [PMID 27188386]; doxorubicin [PMID 29803840, 37062353]; endosulfan [PMID 28108160]; ethylparaben [PMID 37690743]; fenofibrate [PMID 25572481]; formaldehyde [PMID 28937961]; fulvestrant [PMID 31601247]; geldanamycin [PMID 26705709]; hydroquinone [PMID 18055817]; ivermectin [PMID 32959892]; lipopolysaccharide [PMID 35811015]; medroxyprogesterone acetate [PMID 20843944]; methylarsonous acid [PMID 23876855]; methylmercury chloride [PMID 28001369, 34089799]; nickel sulfate [PMID 22714537]; panobinostat [PMID 26272509, 27188386]; paracetamol [PMID 21420995]; perfluorononanoic acid [PMID 32588087]; perfluorooctane-1-sulfonic acid [PMID 36864359]; phenobarbital [PMID 19084549]; pirinixic acid [PMID 19710929]; progesterone [PMID 20660070, 21540246]; propanal [PMID 26079696]; sodium arsenite [PMID 28589171, 34032870].
LAMA4 is affected by sotorasib [PMID 36139627]; sunitinib [PMID 31533062]; temozolomide [PMID 31758290]; testosterone enanthate [PMID 17440010]; trametinib [PMID 36139627]; trichostatin A [PMID 24935251, 26272509, 27188386]; triclosan [PMID 30510588]; troglitazone [PMID 12732648, 19140230, 25572481, 28973697]; valproic acid [PMID 24383497, 24896083, 25979313]; vorinostat [PMID 26272509, 27188386]; zinc sulfate [PMID 12756304]; zoledronic acid [PMID 24714768].
LAMA4 is in a complex with AHR; RORA.